Bone morphogenetic protein 4 (gene BMP4, UniProt Q5I4I9, BMDBP01386)

Organism: Bos taurus
Type: enzyme
General function: Involved in growth factor activity

Associated metabolites
Heparin